Compound: N-Benzoyl-D-arginine
KEGG compound C03001

Properties:
  Formula: C13H18N4O3
  Exact mass: 278.1379
  Mol weight: 278.31

Reactions:
  N-Benzoyl-D-arginine-4-nitroanilide + H2O <=> N-Benzoyl-D-arginine + 4-Nitroaniline (R04113, EC 3.5.1.72)

Cross-references:
  PubChem: 5910
  ChEBI: 16820
  NIKKAJI: J304.837C
